MNXR167065: reaction in the MetaNetX namespace

Reaction: reduced [NADPH--hemoprotein reductase] (MNXM1090405) + 11-oxo-beta-amyrin (MNXM1371460) + O2 (MNXM735438) = oxidized [NADPH--hemoprotein reductase] (MNXM1090406) + 30-hydroxy-11-oxo-beta-amyrin (MNXM734948) + H2O (WATER)
Not balanced or not checked.

The same reaction in each source database:
- Rhea 35503: 11-oxo-beta-amyrin + reduced [NADPH--hemoprotein reductase] + O2 = 30-hydroxy-11-oxo-beta-amyrin + oxidized [NADPH--hemoprotein reductase] + H2O + H(+)
